Pathway: AMP biosynthesis via salvage pathway
Organism: Methanococcus maripaludis (strain C7 / ATCC BAA-1331)

Class: Purine metabolism

Sub-pathway: AMP from adenine
Step 1 of 1: Adenine phosphoribosyltransferase, gene apt2 (MmarC7_1686), UniProt A6VJW6, EC 2.4.2.7
  AMP + diphosphate = 5-phospho-alpha-D-ribose 1-diphosphate + adenine [RHEA:16609]
  Location: Cytoplasm
  Evidence for the pathway: by sequence model
